Bacteriohopanetetrol
KEGG compound C21119
Also called: Tetrahydroxybacteriohopane; Bacteriohopane-32,33,34,35-tetrol

[Properties]
Formula: C35H62O4
Exact mass: 546.4648
Mol weight: 546.8644

[Reactions]
Ribosylhopane <=> Bacteriohopanetetrol (R11114)
Bacteriohopanetetrol + UDP-N-acetyl-alpha-D-glucosamine <=> Bacteriohopanetetrol-acetylglucosamine + UDP (R11115)

[Classification]
Lipids > PR  Prenol lipids > PR04 Hopanoids

[Cross-references]
PubChem: 312642088
ChEBI: 132468
LIPIDMAPS: LMPR04000004
